YKU70 (SGD:S000004897)
GO-CAM causal activity model. Organism: Saccharomyces cerevisiae S288C.

Annotated activities:
- YKU70 acts in double-strand break repair via break-induced replication [genetic interaction: PMID 17321803]
- YKU70 acts in chromatin organization [direct assay: PMID 11553718]
- YKU70 acts in double-strand break repair via nonhomologous end joining [mutant phenotype: PMID 10908335]
- YKU70 acts in telomere capping [mutant phenotype: PMID 41307994]
- YKU70 acts in double-strand break repair via homologous recombination [mutant phenotype: PMID 11016833]
- YKU70 acts in subtelomeric heterochromatin formation [mutant phenotype: PMID 9501103]
- YKU70 acts in mitochondrial double-strand break repair via homologous recombination [mutant phenotype: PMID 22214610]
- YKU70 acts in establishment of protein-containing complex localization to telomere (happens during mitotic G1 phase; input telomerase holoenzyme complex) [mutant phenotype: PMID 15531893]
- YKU70 acts in silent mating-type cassette heterochromatin formation [mutant phenotype: PMID 18791224]
- YKU70 acts in telomere maintenance [genetic interaction: PMID 8604297]
- YKU70 has telomerase RNA binding; input TLC1 [direct assay: PMID 12975323]
Other statements:
- YKU70 (located in nuclear envelope) [direct assay: PMID 10638763]
- YKU70 (part of Ku70:Ku80 complex) [direct assay: PMID 8754818]